MNXR100271: Glucan hydrolysis by beta-1,4- and beta-1,3 glucosidase

Reaction: 6 D-glucose (MNXM1364061) = Beta-1,3/1,4-glucan (Barley, n=6, Glc beta1->3,4 Glc) (MNXM146530) + 5 H2O (WATER)
Not balanced or not checked.
Compounds:
- D-glucose (MNXM1364061; chebi:4167), C6H12O6, charge 0, SMILES OC[C@H]1OC(O)[C@H](O)[C@@H](O)[C@@H]1O
- Beta-1,3/1,4-glucan (Barley, n=6, Glc beta1->3,4 Glc) (MNXM146530; biggM:glucan6)
- H2O (WATER; mnx:WATER), H2O, charge 0, SMILES [H]O[H]

The same reaction in each source database:
- BiGG GLS2 (Glucan hydrolysis by beta-1,4- and beta-1,3 glucosidase): 6 D-Glucose = 5 H2O H2O + Beta-1,3/1,4-glucan (Barley, n=6, Glc beta1->3,4 Glc)
